Pathway figure: Ensemble representation of EGF signalling network
Paper: Creating and analyzing pathway and protein interaction compendia for modelling signal transduction networks. Daniel C Kirouac, et al. BMC Syst Biol. 2012;6:29-29. PMC3436686, F6
Candidate Homo sapiens genes, from OCR of the figure and alias matching: EGF, EGFR, ITGB4, SMAD3, PXN, MAPK1, GRB10, SRC, SHC1, MAP2K1, JUN, VIM, MAPK3, PTPN11, PRKD1, CBL, GRB2, PRKCA, FOS, SOS1, CAV1, ARAF, HRAS, SPRY2, PRKCZ, RAF1, BCL2, PTPRR, PTK2

Caption: Ensemble representation of EGF signalling network. Alternate signal transmission routes connecting the extracellular ligand EGF to the sentinel marker of pathway activity MAPK3 (ERK). Shortest paths (Ai), and total number of paths as a function of path length (Aii), color-coded by database source. (B) The “consensus” linear EGF pathway, with edges color-coded by source, plus additional connections through the ensemble network color-coded grey. Note the Ensemble network edges are derived from multiple sources, with all connections in the consensus pathway represented in at least 3 different databases.
